Causal activity model. Organism: Mus musculus.

1. activity of Gm11967 [direct assay: PMID 35663017]
   is causally upstream of or within response to nutrient levels [direct assay: PMID 35663017]
2. activity of Gm11967 [direct assay: PMID 35663017]
   is causally upstream of or within phosphatidylinositol 3-kinase/protein kinase B signal transduction [direct assay: PMID 35663017]
3. activity of Gm11967 [direct assay: PMID 35663017]
   is causally upstream of or within response to insulin [direct assay: PMID 35663017]

Gene products: Gm11967

Model: Gm11967 mouse PMID:35663017